Pathway figure: Drought-responsive WRKY transcription factor genes IgWRKY50 and IgWRKY32 from Iris germanica enhance drought resistance in transgenic Arabidopsis
Paper: Drought-responsive WRKY transcription factor genes IgWRKY50 and IgWRKY32 from Iris germanica enhance drought resistance in transgenic Arabidopsis. Jingwei Zhang, et al. Front Plant Sci. 2022;13:983600. PMC9486095, F13

Caption: IgWRKY50 and IgWRKY32 of Iris germanica improve plant drought resistance by mediating ABA signaling pathway. Simulating drought stress with 200 g⋅L–1 PEG 6000 induced the expression of IgWRKY50 and IgWRKY32 in Iris germanica. IgWRKY50 and IgWRKY32 improved the drought resistance of transgenic Arabidopsis by up-regulating the expression of related genes in ABA-dependent and –independent pathways, increasing the activity of antioxidant enzymes, and reducing oxidative damage.
